Relations of Homo sapiens MIR4695 in Comparative Toxicogenomics Database, through Pathway Commons

MIR4695 is affected by chromium(6+) [PMID 35101437]; decabromodiphenyl ether [PMID 34166751].